Nitrogen metabolism (pathway)

ModelSEED model template for mycobacteria. Each reaction is followed by the functional roles that bring it into a model.

NAD + 2 L-Glutamate <=> NADH + 2-Oxoglutarate + L-Glutamine + H+ (rxn00069; conditional)
NADP + 2 L-Glutamate <=> NADPH + 2-Oxoglutarate + L-Glutamine + H+ (rxn00085; conditional)
  requires: Glutamate synthase [NADPH] small chain (EC 1.4.1.13) AND Glutamate synthase [NADPH] large chain (EC 1.4.1.13)
H2O + NAD + L-Glutamate <=> NADH + NH3 + 2-Oxoglutarate + H+ (rxn00182; conditional)
  requires: NAD-specific glutamate dehydrogenase (EC 1.4.1.2), large form OR NAD-specific glutamate dehydrogenase (EC 1.4.1.2) OR NAD-specific glutamate dehydrogenase (EC 1.4.1.2), eukaryotic type OR glutamate dehydrogenase [NAD(P)+] (EC 1.4.1.3)
H2O + NADP + L-Glutamate <=> NADPH + NH3 + 2-Oxoglutarate + H+ (rxn00184; conditional)
  requires: NADP-specific glutamate dehydrogenase (EC 1.4.1.4)
H+ + H2CO3 <=> H2O + CO2 (rxn00102; conditional)
  requires: Carbonic anhydrase 2 (EC 4.2.1.1) OR Carbonic anhydrase (EC 4.2.1.1) OR carbonate dehydratase (EC 4.2.1.1)
H2O + NAD + NH3 <=> NADH + 2 H+ + Hydroxylamine (rxn00109; conditional)
  requires: hydroxylamine reductase (EC 1.7.99.1)
H2O + 2 ATP + CO2 + NH3 <=> 2 ADP + Phosphate + 3 H+ + Carbamoylphosphate (rxn00113; conditional)
ATP + Carbamate <=> ADP + Carbamoylphosphate (rxn01016; conditional)
2 H2O + H+ + R-CN <=> NH3 + Carboxylic acid (rxn00388; conditional)
  requires: arylacetonitrilase (EC 3.5.5.5)
H2O + Cytochrome c3+ + NO <=> Nitrite + Cytochrome c2+ (rxn00567; conditional)
  requires: Cytochrome cd1 nitrite reductase (EC:1.7.2.1)
3 NADH + 4 H+ + Nitrite => 2 H2O + 3 NAD + NH3 (rxn00568; conditional)
  requires: Nitrite reductase probable electron transfer 4Fe-S subunit (EC 1.7.1.4) OR Nitrite reductase probable [NAD(P)H] subunit (EC 1.7.1.4) OR (Assimilatory nitrate reductase large subunit (EC:1.7.99.4) AND Nitrite reductase [NAD(P)H] large subunit (EC 1.7.1.4) AND Nitrite reductase [NAD(P)H] small subunit (EC 1.7.1.4))
H2O + NAD + Nitrite <=> NADH + 2 H+ + Nitrate (rxn00571; conditional)
3 NADPH + 4 H+ + Nitrite => 2 H2O + 3 NADP + NH3 (rxn00569; conditional)
  requires: Nitrite reductase [NAD(P)H] large subunit (EC 1.7.1.4) OR Nitrite reductase probable electron transfer 4Fe-S subunit (EC 1.7.1.4) OR Nitrite reductase probable [NAD(P)H] subunit (EC 1.7.1.4) OR Nitrite reductase [NAD(P)H] small subunit (EC 1.7.1.4)
H2O + NADP + Nitrite <=> NADPH + 2 H+ + Nitrate (rxn00572; conditional)
NADH + H+ + 2 NO <=> H2O + NAD + Nitrous oxide (rxn01806; conditional)
  requires: Nitric-oxide reductase subunit C (EC 1.7.99.7) OR Nitric-oxide reductase subunit B (EC 1.7.99.7)
H+ + H2CO3 + Cyanate <=> CO2 + Carbamate (rxn02529; conditional)
  requires: Cyanate hydratase (EC 4.2.1.104)
2 H+ + Carbamate <=> CO2 + NH3 (rxn05064; conditional)
  requires: Cyanate hydratase (EC 4.2.1.104)
2 H2O + NH3 + 6 Cytochrome c3+ <=> H+ + Nitrite + 6 Cytochrome c2+ (rxn03978; conditional)
  requires: Cytochrome c552 precursor (EC 1.7.2.2) OR nitrite reductase (cytochrome; ammonia-forming) (EC 1.7.2.2)
3 H+ + Nitrate + 2 Ferrocytochrome <=> H2O + Nitrite + 2 Ferricytochrome (rxn11973; conditional)
NADPH + H+ + 2 NO => H2O + NADP + Nitrous oxide (rxn16283; gapfilling)
NH3 + 2 H+ + NO + 3 e- <=> H2O + Hydrazine (rxn16640; gapfilling)
NO + Azide <=> N2 + Nitrous oxide (rxn16649; gapfilling)
16 H2O + 16 ATP + N2 + 8 Reducedferredoxin <=> 16 ADP + 16 Phosphate + 2 NH3 + 6 H+ + 8 Oxidizedferredoxin + H2 (rxn06874; conditional)
  requires: Nitrogenase (vanadium-iron) delta chain (EC 1.18.6.1) OR Nitrogenase (vanadium-iron) alpha chain (EC 1.18.6.1) OR Nitrogenase (iron-iron) delta chain (EC 1.18.6.1) OR Nitrogenase (iron-iron) reductase and maturation protein AnfH OR Nitrogenase (molybdenum-iron) alpha chain (EC 1.18.6.1) OR Nitrogenase (molybdenum-iron) beta chain (EC 1.18.6.1) OR Nitrogenase (molybdenum-iron) reductase and maturation protein NifH OR Nitrogenase (iron-iron) alpha chain (EC 1.18.6.1) OR Nitrogenase (iron-iron) beta chain (EC 1.18.6.1) OR Nitrogenase (vanadium-iron) beta chain (EC 1.18.6.1)
2 H2O + NH3 + 6 Oxidizedferredoxin <=> 7 H+ + Nitrite + 6 Reducedferredoxin (rxn05893; conditional)
  requires: Ferredoxin--nitrite reductase (EC 1.7.7.1)
NH3 + NO => H2O + Nitrous oxide (rxn16650; gapfilling)
H2O + ATP + N2 + 6 Reduced flavodoxin <=> ADP + Phosphate + 2 NH3 + 6 Oxidized flavodoxin (rxn15526; gapfilling)